deacetyl-[citrate-(pro-3S)-lyase] S-acetyltransferase
EC 2.3.1.49
Class: Transferases > Acyltransferases > Transferring groups other than aminoacyl groups
Systematic name: S-acetylphosphopantetheine:holo-[citrate (pro-3S)-lyase] S-acetyltransferase
Also called: S-acetyl phosphopantetheine:deacetyl citrate lyase S-acetyltransferase; deacetyl-[citrate-(pro-3S)-lyase] acetyltransferase; S-acetylphosphopantetheine:deacetyl-[citrate-oxaloacetate-lyase((pro-3S)-CH2COO-->acetate)] S-acetyltransferase

## Reaction
- S-acetylphosphopantetheine + holo-[citrate (pro-3S)-lyase] = phosphopantetheine + acetyl-[citrate (pro-3S)-lyase]

## Reactions in KEGG
- S-Acetylphosphopantetheine + Holo-[citrate (pro-3S)-lyase] <=> Pantetheine 4'-phosphate + Acetyl-[citrate (pro-3S)-lyase] (R04588)

## Substrates
- S-acetylphosphopantetheine; holo-[citrate (pro-3S)-lyase]

## Products
- phosphopantetheine; acetyl-[citrate (pro-3S)-lyase]

## Comment
- Both this enzyme and EC 6.2.1.22, [citrate (pro-3S)-lyase] ligase, acetylate and activate EC 4.1.3.6, citrate (pro-3S)-lyase.

## History
- EC 2.3.1.49 created 1976

## References
- Singh M et al. S-acetyl phosphopantetheine: deacetyl citrate lyase S-acetyl transferase from Klebsiella aerogenes. Biochem Biophys Res Commun 53:1-9 (1973) PMID:4741546
